Chlorpyrifos
Gallus gallus, Comparative Toxicogenomics Database, MeSH D004390

Chlorpyrifos results in decreased activity of protein:
- ACHE (PMID 10681099)

Interactions in context:
- [Chlorpyrifos co-treated with cypermethrin] results in decreased expression of BMP2 mRNA (PMID 31593814)
- [Chlorpyrifos co-treated with cypermethrin] results in decreased expression of BMP2 protein (PMID 31593814)
- [Chlorpyrifos co-treated with cypermethrin] results in decreased expression of BMP7 mRNA (PMID 31593814)
- [Chlorpyrifos co-treated with cypermethrin] results in increased expression of CASP3 mRNA (PMID 31593814)
- [Chlorpyrifos co-treated with cypermethrin] results in increased expression of CASP3 protein modified form (PMID 31593814)
- [Chlorpyrifos co-treated with cypermethrin] results in decreased expression of CDH1 mRNA (PMID 31593814)
- [Chlorpyrifos co-treated with cypermethrin] results in decreased expression of CDH1 protein (PMID 31593814)
- [Chlorpyrifos co-treated with cypermethrin] results in decreased expression of CDH2 mRNA (PMID 31593814)
- [Chlorpyrifos co-treated with cypermethrin] results in decreased expression of CDH2 protein (PMID 31593814)
- [Chlorpyrifos co-treated with cypermethrin] results in decreased expression of COL10A1 mRNA (PMID 31593814)
- [Chlorpyrifos co-treated with cypermethrin] results in increased expression of FGF8 mRNA (PMID 31593814)
- [Chlorpyrifos co-treated with cypermethrin] results in decreased expression of GLI3 mRNA (PMID 31593814)
- [Chlorpyrifos co-treated with cypermethrin] results in decreased expression of HOXA10 mRNA (PMID 31593814)
- [Chlorpyrifos co-treated with cypermethrin] results in decreased expression of HOXA11 mRNA (PMID 31593814)
- [Chlorpyrifos co-treated with cypermethrin] results in decreased expression of L1CAM mRNA (PMID 31593814)
- [Chlorpyrifos co-treated with cypermethrin] results in decreased expression of PAX6 mRNA (PMID 31593814)
- [Chlorpyrifos co-treated with cypermethrin] results in decreased expression of PAX6 protein (PMID 31593814)
- [Chlorpyrifos co-treated with cypermethrin] results in decreased expression of PCNA mRNA (PMID 31593814)
- [Chlorpyrifos co-treated with cypermethrin] results in decreased expression of RUNX2 mRNA (PMID 31593814)
- [Chlorpyrifos co-treated with cypermethrin] results in decreased expression of SHH mRNA (PMID 31593814)
- [Chlorpyrifos co-treated with cypermethrin] results in decreased expression of SHH protein (PMID 31593814)
- [Chlorpyrifos co-treated with cypermethrin] results in decreased expression of SOX9 mRNA (PMID 31593814)
- [Chlorpyrifos co-treated with cypermethrin] results in decreased expression of WNT1 mRNA (PMID 31593814)
- [Chlorpyrifos co-treated with cypermethrin] results in decreased expression of WNT5A mRNA (PMID 31593814)
- [Chlorpyrifos co-treated with cypermethrin] results in decreased expression of WNT7A mRNA (PMID 31593814)

Effects on cell and tissue processes:
- Chlorpyrifos affects angiogenesis, in Chorioallantoic Membrane (PMID 31622248)
- [Chlorpyrifos co-treated with cypermethrin] results in increased negative regulation of collagen biosynthetic process, in Chick Embryo, Head (PMID 31593814)
- [[Chlorpyrifos co-treated with cypermethrin] results in increased negative regulation of collagen biosynthetic process] which results in decreased abundance of Hydroxyproline, in Chick Embryo, Head (PMID 31593814)
